A pathway curated in 7 organisms.

Members:
- GDP-mannose 6-dehydrogenase (EC 1.1.1.132), 6 proteins: GDP-alpha-D-mannose + 2 NAD(+) + H2O = GDP-alpha-D-mannuronate + 2 NADH + 3 H(+)
- Alginate biosynthesis protein AlgF, 5 proteins
- Probable alginate O-acetylase AlgI (EC 2.3.1.-), 5 proteins
- Probable alginate O-acetylase AlgJ (EC 2.3.1.-), 5 proteins
- Alginate biosynthesis protein AlgX (EC 2.3.1.-), 5 proteins
- Alginate production protein AlgE, 4 proteins
- Alginate biosynthesis protein AlgK, 4 proteins
- Mannuronan C5-epimerase (EC 5.1.3.37), 4 proteins: [(1->4)-beta-D-mannuronosyl](n) = [alginate](n)
- Alginate biosynthesis protein Alg44, 3 proteins
- Glycosyltransferase alg8 (EC 2.4.-.-), 3 proteins
- Mannuronan synthase (EC 2.4.1.33), 2 proteins: [(1->4)-beta-D-mannuronosyl](n) + GDP-alpha-D-mannuronate = [(1->4)-beta-D-mannuronosyl](n+1) + GDP + H(+)
- Mannuronan C5-epimerase AlgE1 (EC 5.1.3.37), 1 protein: [(1->4)-beta-D-mannuronosyl](n) = [alginate](n)
- Mannuronan C5-epimerase AlgE2 (EC 5.1.3.37), 1 protein: [(1->4)-beta-D-mannuronosyl](n) = [alginate](n)
- Mannuronan C5-epimerase AlgE3 (EC 5.1.3.37), 1 protein: [(1->4)-beta-D-mannuronosyl](n) = [alginate](n)
- Mannuronan C5-epimerase AlgE4 (EC 5.1.3.37), 1 protein: [(1->4)-beta-D-mannuronosyl](n) = [alginate](n)
- Mannuronan C5-epimerase AlgE5 (EC 5.1.3.37), 1 protein: [(1->4)-beta-D-mannuronosyl](n) = [alginate](n)
- Mannuronan C5-epimerase AlgE6 (EC 5.1.3.37), 1 protein: [(1->4)-beta-D-mannuronosyl](n) = [alginate](n)
- Alginate lyase 7 (EC 4.2.2.3, 5.1.3.37), 1 protein: Eliminative cleavage of alginate to give oligosaccharides with 4-deoxy-alpha-L-erythro-hex-4-enuronosyl groups at their non-reducing ends and beta-D-mannuronate at their reducing end.; [(1->4)-beta-D-mannuronosyl](n) = [alginate](n)
- Mannuronan C5-epimerase AlgG (EC 5.1.3.37), 1 protein: [(1->4)-beta-D-mannuronosyl](n) = [alginate](n)
Regulators:
- Alginate biosynthesis transcriptional regulatory protein AlgB, 3 proteins
- Positive alginate biosynthesis regulatory protein, 1 protein

Pathway: alginate biosynthesis (glycan biosynthesis).
